enrasentan
Homo sapiens, Comparative Toxicogenomics Database, MeSH C098288

Interactions in context:
- enrasentan binds to and results in decreased activity of EDNRA protein (PMID 16219361)
- enrasentan binds to and results in decreased activity of EDNRB protein (PMID 16219361)
